2-Hydroxy-2,3-dihydrogenistein (cpd09262) in ModelSEED biochemistry

formula C15H12O6, charge 0, mass 288.0; SMILES O=C1c2c(O)cc(O)cc2OC(O)C1c1ccc(O)cc1; InChIKey UQOJAGBSKPHQOG-UHFFFAOYSA-N

Synonyms: (2R,3S)-2,4',5,7-tetrahydroxyisoflavanone; (2R,3S)-2-hydroxy-2,3-dihydrogenistein; (2R,3S)-2-hydroxyisoflavanone naringenin; 2,4',5,7-tetrahydroxyisoflavanone; 2,5,7,4'-tetrahydroxyisoflavanol; 2,5,7,4'-tetrahydroxyisoflavanone; 2,5,7-trihydroxy-3-(4-hydroxyphenyl)-2,3-dihydro-4H-chromen-4-one; 2,5,7-trihydroxy-3-(4-hydroxyphenyl)chroman-4-one

KEGG C12631; MetaCyc CPD-3161; ChEBI 31080

Formed in:
- 2 NADPH + O2 + 3 H+ + Apigenin => H2O + 2 NADP + 2-Hydroxy-2,3-dihydrogenistein (rxn04607, EC 1.14.13.86)
- NADPH + O2 + H+ + Naringenin => H2O + NADP + 2-Hydroxy-2,3-dihydrogenistein (rxn07592, EC 1.14.13.86)
- 2 H+ + dibenzoylmethane => H2O + 2-Hydroxy-2,3-dihydrogenistein (rxn22050)
- NADPH + O2 + H+ + Naringenin => H2O + NADP + 2-Hydroxy-2,3-dihydrogenistein (rxn23710, EC 1.14.13.-)
- NADPH + O2 + 4 H+ + Apigenin => H2O + NADP + 2-Hydroxy-2,3-dihydrogenistein (rxn24422, EC 1.14.13.86)
- O2 + Naringenin + Reduced flavin <=> H2O + H+ + 2-Hydroxy-2,3-dihydrogenistein + Flavin (rxn43815, EC 1.14.14.87)
- O2 + Apigenin + 2 Reduced flavin <=> H2O + H+ + 2-Hydroxy-2,3-dihydrogenistein + 2 Flavin (rxn45031)
- O2 + Naringenin + reduced [NADPH--hemoprotein reductase] <=> H2O + H+ + 2-Hydroxy-2,3-dihydrogenistein + oxidized [NADPH--hemoprotein reductase] (rxn50396)
Consumed in:
- 2-Hydroxy-2,3-dihydrogenistein => H2O + H+ + Genistein (rxn04608, EC 4.2.1.105)
- S-Adenosyl-L-methionine + 2-Hydroxy-2,3-dihydrogenistein <=> S-Adenosyl-homocysteine + H+ + 2,5,7-trihydroxy-4'-methoxyisoflavanone (rxn24104)